Malonyl-CoA biosynthesis in Methylorubrum extorquens (strain CM4 / NCIMB 13688) (Methylobacterium extorquens)

Class: Lipid metabolism

Sub-pathway: malonyl-CoA from acetyl-CoA
Step 1 of 1: Acetyl-coenzyme A carboxylase carboxyl transferase subunit beta, gene accD (Mchl_4909), UniProt B7KSK6, EC 2.1.3.15
  N(6)-carboxybiotinyl-L-lysyl-[protein] + acetyl-CoA = N(6)-biotinyl-L-lysyl-[protein] + malonyl-CoA [RHEA:54728]
  Location: Cytoplasm
  Function: Component of the acetyl coenzyme A carboxylase (ACC) complex. Biotin carboxylase (BC) catalyzes the carboxylation of biotin on its carrier protein (BCCP) and then the CO(2) group is transferred by the transcarboxylase to acetyl-CoA to form malonyl-CoA.
  Evidence for the pathway: by sequence model
